Type: synthetic organic, approved drug

Targets:
- N-Acylphosphatidylethanolamine-phospholipase D [NAPEPLD] (allosteric modulator, binding; pKd 5.1; human; PMID 39999832)
- N-Acylphosphatidylethanolamine-phospholipase D [NAPEPLD] (allosteric modulator, binding; pKd 6.1; human; PMID 39999832)
- Na-Cl symporter [SLC12A3] (inhibitor, inhibition, non-selective; human)

Ligand: hydrochlorothiazide